Category: ELL/occludin
Organism: Homo sapiens
Source: UniProt family, family

Members (6):
ELL, ELL2, ELL3, MARVELD2, OCEL1, OCLN